Secondary metabolite biosynthesis in Metarhizium majus (strain ARSEF 297)

Class: Secondary metabolite biosynthesis

Member: Peramine synthetase ppzA, gene ppzA, UniProt A0A455ZJD4, EC 2.3.2.-
  (S)-1-pyrroline-5-carboxylate + L-arginine + S-adenosyl-L-methionine + 2 ATP => peramine + 2 AMP + S-adenosyl-L-homocysteine + 2 diphosphate + H2O + 2 H(+) [RHEA:82151]
  Cofactors: pantetheine 4'-phosphate
  Function: Nonribosomal peptide synthetase; part of the gene cluster that mediates the biosynthesis of pyrrolopyrazines, secondary metabolites showing insecticidal activity (PubMed:30452111, PubMed:38578094). The single multifunctional NRPS ppzA is responsible for the biosynthesis of peramine (PubMed:30452111). The condensation domain of ppzA is proposed to catalyze formation of a peptide bond between 1-pyrroline-5-carboxylate and arginine. The methylation domain of ppzA would catalyze the N-methylation of the alpha-amino group of arginine. The reductase domain is proposed to be responsible for reduction of the thioester and the cyclization to form an iminium ion resulting in release from the peptide synthetase. Deprotonation of this intermediate and oxidation of the pyrroline ring would give rise to peramine. This final oxidation to give the pyrrole functionality may be spontaneous (By similarity). In Epichloe species that produce only peramine, the peramine synthetase gene is not localized in a gene cluster, in contrast to Metarhizium species that contain additional pyrrolopyrazine biosynthesis genes. The 2-oxoglutarate-Fe(II) type oxidoreductase ppzC hydroxylates peramine to yield the newly identified compound 8-hydroxyperamine whereas ppzD converts L-proline into trans-4-hydroxy-L-proline, a precursor of peramine biosynthesis (PubMed:38578094).
  Evidence for the pathway: experimental (PMID:30452111)
Member: 2-oxoglutarate-Fe(II) type oxidoreductase ppzC, gene ppzC, UniProt A0A455ZKR7, EC 1.14.11.-
  peramine + 2-oxoglutarate + O2 => 8-hydroxyperamine + succinate + CO2 [RHEA:82167] PMID:38578094
  Cofactors: Fe(2+)
  Evidence for the pathway: experimental (PMID:38578094)
Member: 2-oxoglutarate-Fe(II) type oxidoreductase ppzD, gene ppzD, UniProt A0A455ZMR3, EC 1.14.11.-, 1.14.11.57
  L-proline + 2-oxoglutarate + O2 => trans-4-hydroxy-L-proline + succinate + CO2 [RHEA:51508] PMID:38578094
  L-proline + 2-oxoglutarate + O2 => trans-3-hydroxy-L-proline + succinate + CO2 [RHEA:82159] PMID:38578094
  D-proline + 2-oxoglutarate + O2 => cis-4-hydroxy-D-proline + succinate + CO2 [RHEA:82163] PMID:38578094
  Cofactors: Fe(2+)
  Function: 2-oxoglutarate-Fe(II) type oxidoreductase; part of the gene cluster that mediates the biosynthesis of pyrrolopyrazines, secondary metabolites showing insecticidal activity (PubMed:30452111). Within the pathway, ppzD converts L-proline into trans-4-hydroxy-L-proline as a major product, yielding a key precursor for peramine biosynthesis. PpzD is also able to convert L-proline into trans-3-hydroxy-L-proline (PubMed:38578094). The single multifunctional NRPS ppzA is sufficient to produce peramine via condensation of 1-pyrroline-5-carboxylate and arginine, N-methylation of the alpha-amino group of arginine and reduction of the thioester and the cyclization to form an iminium ion resulting in release from the peptide synthetase. Deprotonation of this intermediate and oxidation of the pyrroline ring would give rise to peramine (By similarity). In Epichloe species that produce only peramine, the peramine synthetase gene is not localized in a gene cluster, in contrast to Metarhizium species that contain additional pyrrolopyrazine biosynthesis genes. The 2-oxoglutarate-Fe(II) type oxidoreductase ppzC hydroxylates peramine to yield the newly identified compound 8-hydroxyperamine whereas ppzD converts L-proline into trans-4-hydroxy-L-proline, a precursor of peramine biosynthesis (PubMed:38578094).
  Evidence for the pathway: experimental (PMID:38578094)
Member: Cytochrome P450 monooxygenase ppzE, gene ppzE, UniProt A0A455ZIK8, EC 1.-.-.-
  Cofactors: heme
  Function: Cytochrome P450 monooxygenase; part of the gene cluster that mediates the biosynthesis of pyrrolopyrazines, secondary metabolites showing insecticidal activity (PubMed:30452111, PubMed:38578094). The role of ppzE within the pathway has still to be determined (PubMed:38578094). The single multifunctional NRPS ppzA is sufficient to produce peramine via condensation of 1-pyrroline-5-carboxylate and arginine, N-methylation of the alpha-amino group of arginine and reduction of the thioester and the cyclization to form an iminium ion resulting in release from the peptide synthetase. Deprotonation of this intermediate and oxidation of the pyrroline ring would give rise to peramine (By similarity). In Epichloe species that produce only peramine, the peramine synthetase gene is not localized in a gene cluster, in contrast to Metarhizium species that contain additional pyrrolopyrazine biosynthesis genes. The 2-oxoglutarate-Fe(II) type oxidoreductase ppzC hydroxylates peramine to yield the newly identified compound 8-hydroxyperamine whereas ppzD converts L-proline into trans-4-hydroxy-L-proline, a precursor of peramine biosynthesis (PubMed:38578094).
  Evidence for the pathway: curator inference (PMID:30452111)
Member: Sulfotransferase ppzF, gene ppzF, UniProt A0A455ZLR3, EC 2.8.2.-
  Function: Sulfotransferase; part of the gene cluster that mediates the biosynthesis of pyrrolopyrazines, secondary metabolites showing insecticidal activity (PubMed:30452111, PubMed:38578094). The role of ppzF within the pathway has still to be determined (PubMed:38578094). The single multifunctional NRPS ppzA is sufficient to produce peramine via condensation of 1-pyrroline-5-carboxylate and arginine, N-methylation of the alpha-amino group of arginine and reduction of the thioester and the cyclization to form an iminium ion resulting in release from the peptide synthetase. Deprotonation of this intermediate and oxidation of the pyrroline ring would give rise to peramine (By similarity). In Epichloe species that produce only peramine, the peramine synthetase gene is not localized in a gene cluster, in contrast to Metarhizium species that contain additional pyrrolopyrazine biosynthesis genes. The 2-oxoglutarate-Fe(II) type oxidoreductase ppzC hydroxylates peramine to yield the newly identified compound 8-hydroxyperamine whereas ppzD converts L-proline into trans-4-hydroxy-L-proline, a precursor of peramine biosynthesis (PubMed:38578094).
  Evidence for the pathway: curator inference (PMID:30452111)
Member: Cytochrome P450 monooxygenase ppzG, gene ppzG, UniProt A0A455ZM03, EC 1.-.-.-
  Cofactors: heme
  Function: Cytochrome P450 monooxygenase; part of the gene cluster that mediates the biosynthesis of pyrrolopyrazines, secondary metabolites showing insecticidal activity (PubMed:30452111, PubMed:38578094). The role of ppzG within the pathway has still to be determined (PubMed:38578094). The single multifunctional NRPS ppzA is sufficient to produce peramine via condensation of 1-pyrroline-5-carboxylate and arginine, N-methylation of the alpha-amino group of arginine and reduction of the thioester and the cyclization to form an iminium ion resulting in release from the peptide synthetase. Deprotonation of this intermediate and oxidation of the pyrroline ring would give rise to peramine (By similarity). In Epichloe species that produce only peramine, the peramine synthetase gene is not localized in a gene cluster, in contrast to Metarhizium species that contain additional pyrrolopyrazine biosynthesis genes. The 2-oxoglutarate-Fe(II) type oxidoreductase ppzC hydroxylates peramine to yield the newly identified compound 8-hydroxyperamine whereas ppzD converts L-proline into trans-4-hydroxy-L-proline, a precursor of peramine biosynthesis (PubMed:38578094).
  Evidence for the pathway: curator inference (PMID:30452111)
